Ortholog: HIG1 domain family member 2A, mitochondrial
KEGG ortholog K28217
Symbol: HIGD2A, RCF1b

## Genes in model organisms
  Homo sapiens (human): HIGD2A
  Drosophila melanogaster (fruit fly): CG9921
  Saccharomyces cerevisiae (budding yeast): RCF1
  Rattus norvegicus (rat): Higd2a, Higd2al1
  Oryza sativa japonica (Japanese rice): 4346912
